Organism: Dorea formicigenerans ATCC 27755
Source: RegPrecise 3
Regulator type: Transcription factor
Regulation mode: repressor
Size: 3 genes in 1 operons
Method: comparative genomics reconstruction; positions are relative to the first gene's start codon

Regulated operons:
- nadA-nadB-nadC. Site: ACTTACTGTCTTGTCACATGTA at -47 (score 4.9). Genes: nadA (DORFOR_01504): Quinolinate synthetase (EC 4.1.99.-); nadB (DORFOR_01505): L-aspartate oxidase (EC 1.4.3.16); nadC (DORFOR_01506): Quinolinate phosphoribosyltransferase [decarboxylating] (EC 2.4.2.19).

Regulon: NiaR regulon
Biological process: NAD biosynthesis
Effector: Niacin
Regulator family: NiaR
Regulator locus tag: DORFOR_02387
Regulog: NiaR - Clostridia-3
